Reaction: 10-methyl-dodecanoyl-ACP (MNXM1091489) + NADP(+) (MNXM5) = 10-methyl-trans-dodec-2-enoyl-ACP (MNXM1091490) + NADPH (MNXM738702)
Not balanced or not checked.
Compounds:
- 10-methyl-dodecanoyl-ACP (MNXM1091489; biggM:10mdACP)
- NADP(+) (MNXM5; chebi:58349), C21H25N7O17P3, charge -3, SMILES NC(=O)C1=CC=C[N+]([C@@H]2O[C@H](COP(=O)([O-])OP(=O)([O-])OC[C@H]3O[C@@H](N4C=NC5=C4N=CN=C5N)[C@H](OP(=O)([O-])[O-])[C@@H]3O)[C@@H](O)[C@H]2O)=C1
- 10-methyl-trans-dodec-2-enoyl-ACP (MNXM1091490; biggM:10mtd2eACP)
- NADPH (MNXM738702; chebi:57783), C21H26N7O17P3, charge -4, SMILES NC(=O)C1=CN([C@@H]2O[C@H](COP(=O)([O-])OP(=O)([O-])OC[C@H]3O[C@@H](N4C=NC5=C4N=CN=C5N)[C@H](OP(=O)([O-])[O-])[C@@H]3O)[C@@H](O)[C@H]2O)C=CC1

The same reaction in each source database:
- BiGG: Nicotinamide adenine dinucleotide phosphate + 10-methyl-dodecanoyl-ACP = H+ + Nicotinamide adenine dinucleotide phosphate - reduced + 10-methyl-trans-dodec-2-enoyl-ACP

Names: 10-methyl-trans-dodec-2-enoyl-ACP NAD oxidoreductase A-specific

Source identifiers: BiGG 10MTDAO
MetaNetX MNXR153751
